MNXR155575: Diacylglycerol Kinase(C18:1,C18:1)

Reaction: Diacylglycerol(plasmodium,C18:1,C18:1) (MNXM1092775) + ATP (MNXM3) = Phosphatidic acid(plasmodium,C18:1,C18:1) (MNXM1093603) + ADP (MNXM40333)
Not balanced or not checked.
Compounds:
- Diacylglycerol(plasmodium,C18:1,C18:1) (MNXM1092775; biggM:dag_pf_18_1_18_1)
- ATP (MNXM3; chebi:30616), C10H12N5O13P3, charge -4, SMILES NC1=NC=NC2=C1N=CN2[C@@H]1O[C@H](COP(=O)([O-])OP(=O)([O-])OP(=O)([O-])[O-])[C@@H](O)[C@H]1O
- Phosphatidic acid(plasmodium,C18:1,C18:1) (MNXM1093603; biggM:pa_pf_18_1_18_1)
- ADP (MNXM40333; chebi:456216), C10H12N5O10P2, charge -3, SMILES NC1=NC=NC2=C1N=CN2[C@@H]1O[C@H](COP(=O)([O-])OP(=O)([O-])[O-])[C@@H](O)[C@H]1O

The same reaction in each source database:
- BiGG DAGK_18_1_18_1 (Diacylglycerol Kinase(C18:1,C18:1)): ADP C10H12N5O10P2 + H+ + Phosphatidic acid(plasmodium,C18:1,C18:1) = ATP C10H12N5O13P3 + Diacylglycerol(plasmodium,C18:1,C18:1)
